# ZNF121 (zinc finger protein 121)

Organism: Homo sapiens
Source: CollecTRI2
Regulator class: DNA-binding transcription factor
Content: signed links from curated resources and from text mining of abstracts (ExTRI2); counts in brackets are statements of an increase or a decrease

Activated targets (4):
- CDK1 (cyclin dependent kinase 1): ExTRI2; PMID 27988300
- EGR1 (early growth response 1): ExTRI2; PMID 27988300
- MYC (MYC proto-oncogene, bHLH transcription factor): ExTRI2 (4 up, 0 down); PMID 29698681, 27988300
- NUCLEOLIN (nucleolin multifunctional protein): ExTRI2; PMID 27988300

Targets with no sign in the literature, given a positive sign by the database's default rules (4):
- RPP14 (ribonuclease P/MRP subunit p14): ExTRI2; PMID 27988300
- CCND1 (cyclin D1): ExTRI2; PMID 27988300
- CDKN1A (cyclin dependent kinase inhibitor 1A): ExTRI2; PMID 27988300
- BRCA1 (BRCA1 DNA repair associated): ExTRI2; PMID 30524945
